Organism: Streptococcus sanguinis SK36
Source: RegPrecise 3
Regulator type: Transcription factor
Regulation mode: repressor
Size: 5 genes in 1 operons
Method: comparative genomics reconstruction; positions are relative to the first gene's start codon

Regulated operons:
- SAG1807-PF00389-SAG1805-SAG1804-SAG1803. Site: TAAGTTAACCGCTTCGCCCA at -77 (score 5.9). Genes: SAG1807 (SSA_2086): Conserved hypothetical protein; PF00389 (SSA_2085): D-isomer specific 2-hydroxyacid dehydrogenase, catalytic domain; SAG1805 (SSA_2084): Predicted sugar PTS, EIIC component (EC 2.7.1.69), similar to galactitol PTS; SAG1804 (SSA_2083): Conserved hypothetical protein; SAG1803 (SSA_2082): Predicted carbohydrate kinase, FGGY family, similar to L-xylulose kinase.

Regulon: SAG1808 regulon
Biological process: Sugar utilization
Regulator family: LacI
Regulator locus tag: SSA_2087
Regulog: SAG1808 - Streptococcaceae
